EC 3.5.1.41: chitin deacetylase (BRENDA) (part 2 of 5)
Reaction: chitin + H2O = chitosan + acetate

Aye, K.N.; Karuppuswamy, R.; Ahamed, T.; Stevens, W.F. Peripheral enzymatic deacetylation of chitin and reprecipitated chitin particles (2006), Biores. Technol., 97, 577-582.
Organisms: Rhizopus arrhizus
Natural substrates and products: chitin + H2O -> chitosan + acetate (natural crystalline chitin is a very poor substrate for the enzyme)
Substrates and products: chitin + H2O -> chitosan + acetate (natural crystalline chitin is a very poor substrate for the enzyme, dissolution and reprecipitation of the substrate increase the activity 5fold)
Localisation: extracellular
Source tissue: solid state and submerged culture, 10times higher activity in solid state fermentation
Purification: partially from fungal culture medium, from solid state and submerged culture
Application: analysis (the enzyme can be used for production of chitin particles with only 1% deacetylated chitin which is still rigid and insoluble in acidic environment, but shows highly increased ovalbumin binding, chitosan as well is a good material for column chromatography showing no hydrogel formation); synthesis (the enzyme can be used for production of chitin particles with only 1% deacetylated chitin which is still rigid and insoluble in acidic environment, but shows highly increased ovalbumin binding, chitosan as well is a good material for column chromatography showing no hydrogel formation)
Names used: CDA

Cai, J.; Yang, J.; Du, Y.; Fan, L.; Qiu, Y.; Li, J.; Kennedy, J.F. Enzymatic preparation of chitosan from the waste Aspergillus niger mycelium of citric acid production plant (2006), Carbohydr. Polym., 64, 151-157.
Organisms: Scopulariopsis brevicaulis
Substrates and products: chitin + H2O -> chitosan + acetate
Application: synthesis (the enzyme can be used for chitosan production from Aspergillus niger mycelium waste from citric acid production plant in cooperation with lysozyme, snailase, and neutral protease, analysis of chitosan structure)

Wang, S.; Jayaram, S.A.; Hemphaelae, J.; Senti, K.A.; Tsarouhas, V.; Jin, H.; Samakovlis, C. Septate-junction-dependent luminal deposition of chitin deacetylases restricts tube elongation in the Drosophila trachea (2006), Curr. Biol., 16, 180-185.
Organisms: Drosophila melanogaster
Natural substrates and products: the enzyme has a function in assembly of intraluminal chitinous filament, septate-junction-dependent luminal deposition of the enzyme restricts tube elongation in the trachea, tubular function is critically dependent on the length and diameter of their constituting branches in tubular organs such as kidney, products of genes verm and serp are required, molecular mechanisms, overview
Localisation: dynamic localization, overview
Source tissue: embryo; epidermis; dynamic localization, overview
Variants: overexpression of the native, but not of mutated, enzyme interferes with the structural integrity of the intraluminal extracellular matrix and causes aberrant tube elongation, phenotype, overview
Cloning: overexpression of full-length and truncated enzyme versions as GFP-tagged proteins in recombinant embryos, overview
Names used: ChlD; the enzyme belongs to the chitin deacetylase feamily

Matsuo, Y.; Tanaka, K.; Matsuda, H.; Kawamukai, M. cda1+, encoding chitin deacetylase is required for proper spore formation in Schizosaccharomyces pombe (2005), FEBS Lett., 579, 2737-2743.
Organisms: Schizosaccharomyces pombe
Protein: cda1 (O13842) (gene cda1+, several strains, overview)
Natural substrates and products: chitin deacetylase is required for proper spore formation in Schizosaccharomyces pombe
Substrates and products: Cda1 interacts with itself
Variants: construction of the homothallic DELTAcda1 strain by homologous, the mutant forms a little amount of abnormal spores that contain one, two, or three asci, similar to, but not as strong as, the phenotype observed in a deletion mutant of chs1 encoding chitin synthase 1, spore morphology and sporulation in the disruption mutants, overview, the phenotype is reversed by expression of Sacharomyces cerevisiae chitin deacetylase CDA1
Cloning: gene cda1+ or SPAC19G12.03, interaction analysis using the two-hybrid system in Saccharomyces cerevisiae strain L40
Names used: CDA1

Brosson, D.; Kuhn, L.; Prensier, G.; Vivares, C.P.; Texier, C. The putative chitin deacetylase of Encephalitozoon cuniculi: a surface protein implicated in microsporidian spore-wall formation (2005), FEMS Microbiol. Lett., 247, 81-90.
Organisms: Encephalitozoon cuniculi
Protein: two isozymes
Localisation: cell surface (at early parasite life cycle); cell wall (localized in the microsporidian cell wall); at the sporoblast stage the enzyme accumulates in paramural bodies which are convolutions of the plasmembrane opened to the wall; plasma membrane (outer face, at early parasite life cycle)
Source tissue: microspore; spores are produced in MDCK cells
Post-translational modification: proteolytic modification (the enzyme contains an N-terminal signal sequence which is cleaved at Gly15/Ser16)
Subunits: x * 33000, isozyme 1, SDS-PAGE, x * 55000, isozyme 2, SDS-PAGE; peptide mass fingerprinting of both isozymes, MALDI-TOF mass spectrometry, the enzyme has a large C-terminal extracellular domain and a transmembrane domain
Molecular weight: 33000 Da (x * 33000, isozyme 1, SDS-PAGE, x * 55000, isozyme 2, SDS-PAGE); 55000 Da (x * 33000, isozyme 1, SDS-PAGE, x * 55000, isozyme 2, SDS-PAGE)
Cloning: expression of His8-tagged isozymes in Escherichia coli strain BL21
Names used: CDA; the enzyme belongs to the polysaccharide dacetylase family

Simunek, J.; Tishchenko, G.; Rozhetsky, K.; Bartonova, H.; Kopecny, J.; Hodrova, B. Chitinolytic enzymes from Clostridium aminovalericum: activity screening and purification (2004), Folia Microbiol. (Praha), 49, 194-198.
Organisms: Anaerocolumna aminovalerica
Protein: strain isolated from feces
Natural substrates and products: chitin + H2O -> chitosan + acetate
Substrates and products: chitin + H2O -> chitosan + acetate (substrate is colloidal chitin, the enzyme is an endo-chitin de-N-acetylase)
Localisation: extracellular
Source tissue: diverse chitinases are inducible dependent on the types of chitin used as growth substrates, chitin deacetylase is best induced by fungal chitin, overview
Purification: separation of several chitin degrading enzymes from culture medium supernatant by ion exchange chromatography

Amorim, R.V.; Ledingham, W.M.; Fukushima, K.; Campos-Takaki, G.M. Screening of chitin deacetylase from Mucoralean strains (Zygomycetes) and its relationship to cell growth rate (2005), J. Ind. Microbiol. Biotechnol., 32, 19-23.
Organisms: Cunninghamella bertholletiae, Cunninghamella bertholletiae IFM 46114, Cunninghamella echinulata, Cunninghamella echinulata URM 2136, Cunninghamella elegans, Cunninghamella elegans IFM 40505, Cunninghamella ramosa, Cunninghamella ramosa URM 1918, Mucor circinelloides, Syncephalastrum racemosum
Natural substrates and products: chitin + H2O -> chitosan + acetate [Cunninghamella elegans, Syncephalastrum racemosum, Mucor circinelloides, Cunninghamella bertholletiae, Cunninghamella ramosa, Cunninghamella echinulata, Cunninghamella bertholletiae IFM 46114, Cunninghamella ramosa URM 1918, Cunninghamella elegans IFM 40505, Cunninghamella echinulata URM 2136]
Specific activity: no activity detectable in cells grown for 2 days [Cunninghamella elegans, Cunninghamella bertholletiae, Cunninghamella ramosa, Cunninghamella echinulata]; no activity detectable in cells grown for 5 days [Syncephalastrum racemosum, Mucor circinelloides]; 0.018 µmol/min/mg (intracellular enzyme activity of strain URM 1918 after 5 days of growth) [Cunninghamella ramosa]; 0.042 µmol/min/mg (intracellular enzyme activity of strain IFM 40505 after 5 days of growth) [Cunninghamella elegans]; 0.044 µmol/min/mg (intracellular enzyme activity of strain URM 2136 after 5 days of growth) [Cunninghamella echinulata]; 0.047 µmol/min/mg (intracellular enzyme activity after 2 days of growth) [Syncephalastrum racemosum]; 0.06 µmol/min/mg (intracellular enzyme activity after 2 days of growth) [Mucor circinelloides]; 0.075 µmol/min/mg (intracellular enzyme activity of strain IFM 46114 after 5 days of growth) [Cunninghamella bertholletiae]
Localisation: intracellular [Cunninghamella elegans, Syncephalastrum racemosum, Mucor circinelloides, Cunninghamella bertholletiae, Cunninghamella ramosa, Cunninghamella echinulata]
Source tissue: the enzyme activity is growth phase dependent [Cunninghamella elegans, Syncephalastrum racemosum, Mucor circinelloides, Cunninghamella bertholletiae, Cunninghamella ramosa, Cunninghamella echinulata]
pH optimum: 4.5 [Mucor circinelloides, Cunninghamella bertholletiae]
Temperature optimum: 50 °C [Mucor circinelloides, Cunninghamella bertholletiae]
Names used: CDA [Cunninghamella elegans, Syncephalastrum racemosum, Mucor circinelloides, Cunninghamella bertholletiae, Cunninghamella ramosa, Cunninghamella echinulata]

Das, S.; Van Dellen, K.; Bulik, D.; Magnelli, P.; Cui, J.; Head, J.; Robbins, P.W.; Samuelson, J. The cyst wall of Entamoeba invadens contains chitosan (deacetylated chitin) (2006), Mol. Biochem. Parasitol., 148, 86-92.
Organisms: Entamoeba histolytica, Saccharomyces cerevisiae, Entamoeba invadens
Protein: Q2V982, Q2V983, Q2V984 (Q2V982: CDA3; three isozymes CDA1, CDA2, and CDA3; Q2V983: CDA2; three isozymes CDA1, CDA2, and CDA3; Q2V984: CDA1; three isozymes CDA1, CDA2, and CDA3) [Entamoeba invadens]
Natural substrates and products: chitin + H2O -> chitosan + acetate [Saccharomyces cerevisiae, Entamoeba histolytica, Entamoeba invadens]
Substrates and products: chitin + H2O -> chitosan + acetate [Saccharomyces cerevisiae, Entamoeba histolytica, Entamoeba invadens]; hexa-N-acetyl-chitohexaose + H2O -> chitohexaose + acetate [Saccharomyces cerevisiae, Entamoeba histolytica]; penta-N-acetyl-chitopentaose + H2O -> chitopentaose + acetate [Saccharomyces cerevisiae, Entamoeba histolytica]; tetra-N-acetyl-chitotetraose + H2O -> chitotetraose + acetate [Saccharomyces cerevisiae, Entamoeba histolytica]
Metals and ions: Co2+ activates [Saccharomyces cerevisiae, Entamoeba histolytica, Entamoeba invadens]
Activators (+): chemical acetylation of deproteinated cyst walls prior to treatment with a chitinase leads to 3-4fold activation of the enzyme [Entamoeba invadens]
Source tissue: cyst wall [Entamoeba invadens]; trophozoite [Entamoeba invadens]
Subunits: x * 29668, CDA2, amino acid sequence calculation [Entamoeba invadens]; x * 32504, CDA1, amino acid sequence calculation [Entamoeba invadens]; x * 34264, CDA3, amino acid sequence calculation [Entamoeba invadens]; More CDA1 amino acid sequence and structure modelling [Entamoeba histolytica]
Molecular weight: 29668 x * 29668, CDA2, amino acid sequence calculation [Entamoeba invadens]; 32504 x * 32504, CDA1, amino acid sequence calculation [Entamoeba invadens]; 34264 x * 34264, CDA3, amino acid sequence calculation [Entamoeba invadens]
Temperature optimum: 50 assay at [Saccharomyces cerevisiae, Entamoeba histolytica, Entamoeba invadens]
Cloning: CDA2, phylogenetic analysis, functional expression as His-tagged protein in Saccharomyces cerevisiae strain BY4741 Saccharomyces cerevisiae [Saccharomyces cerevisiae]; CDA2, phylogenetic analysis, functional expression as His-tagged protein in Saccharomyces cerevisiae strain BY4741 [Entamoeba histolytica]; phylogenetic analysis [Entamoeba invadens]
Purification: recombinant His-tagged CDA2 from Saccharomyces cerevisiae strain BY4741 by nickel affinity chromatography Saccharomyces cerevisiae [Saccharomyces cerevisiae]; recombinant His-tagged CDA2 from Saccharomyces cerevisiae strain BY4741 by nickel affinity chromatography [Entamoeba histolytica]
Names used: CDA1 [Entamoeba histolytica, Entamoeba invadens]; Cda1p [Saccharomyces cerevisiae]; CDA2 [Entamoeba histolytica, Entamoeba invadens]; CDA3 [Entamoeba invadens]
Organism: isozymes CDA1 and CDA2 []
pH Optimum: 8 assay at [Saccharomyces cerevisiae, Entamoeba histolytica, Entamoeba invadens]

Shrestha, B.; Blondeau, K.; Stevens, W.F.; Hegarat, F.L. Expression of chitin deacetylase from Colletotrichum lindemuthianum in Pichia pastoris: purification and characterization (2004), Protein Expr. Purif., 38, 196-204.
Organisms: Colletotrichum lindemuthianum, Colletotrichum lindemuthianum UPS9
Protein: CDA (Q6DWK3) [Colletotrichum lindemuthianum, Colletotrichum lindemuthianum UPS9]
Substrates and products: hexa-N-acetyl-chitohexaose + H2O -> chitohexaose + acetate [Colletotrichum lindemuthianum, Colletotrichum lindemuthianum UPS9]; substrate specificity, overview, no activity with chitotriose [Colletotrichum lindemuthianum, Colletotrichum lindemuthianum UPS9]; penta-N-acetyl-chitopentaose + H2O -> chitopentaose + acetate [Colletotrichum lindemuthianum, Colletotrichum lindemuthianum UPS9]; tetra-N-acetyl-chitotetraose + H2O -> chitotetraose + acetate [Colletotrichum lindemuthianum, Colletotrichum lindemuthianum UPS9]
Metals and ions: Co2+ (activates by 26%) [Colletotrichum lindemuthianum]; Li+ and Mn2+ have no effect on enzyme activity [Colletotrichum lindemuthianum]
Inhibitors (-): Ca2+ (inhibitory at higher concentration) [Colletotrichum lindemuthianum]; Cu2+ (highly inhibitory at higher concentration) [Colletotrichum lindemuthianum]; Fe2+ (highly inhibitory at higher concentration) [Colletotrichum lindemuthianum]; Mg2+ (inhibitory at higher concentration) [Colletotrichum lindemuthianum]; Ni2+ (potent inhibition) [Colletotrichum lindemuthianum]; Zn2+ (potent inhibition) [Colletotrichum lindemuthianum]
KM: 1.5 mM for hexa-N-acetyl-chitohexaose (pH 8.0, 50°C, recombinant enzyme) [Colletotrichum lindemuthianum]; 5.7 mM for penta-N-acetyl-chitopentaose (pH 8.0, 50°C, recombinant enzyme) [Colletotrichum lindemuthianum]; 8.9 mM for tetra-N-acetyl-chitotetraose (pH 8.0, 50°C, recombinant enzyme) [Colletotrichum lindemuthianum]
Specific activity: substrate specificity [Colletotrichum lindemuthianum]; 0.2 µmol/min/mg (recombinant His6-tagged enzyme in Pichia pastoris cell culture supernatant) [Colletotrichum lindemuthianum]; 135.6 µmol/min/mg (purified recombinant His6-tagged enzyme, substrate penta-N-acetyl-chitopentaose) [Colletotrichum lindemuthianum]; 138.5 µmol/min/mg (purified recombinant His6-tagged enzyme, substrate tetra-N-acetyl-chitotetraose) [Colletotrichum lindemuthianum]; 184.4 µmol/min/mg (purified recombinant His6-tagged enzyme, substrate hexa-N-acetyl-chitohexaose) [Colletotrichum lindemuthianum]
Post-translational modification: no glycoprotein (recombinant His6-tagged enzyme) [Colletotrichum lindemuthianum]; proteolytic modification (the enzyme contains a signal sequence which is cleaved at Gln28) [Colletotrichum lindemuthianum]
Subunits: x * 25200, recombinant His6-tagged enzyme, SDS-PAGE [Colletotrichum lindemuthianum]; comparison of enzyme amino acid sequences of strain UPS9 with those of strain ATCC 56676, overview [Colletotrichum lindemuthianum]
Molecular weight: 25200 Da (x * 25200, recombinant His6-tagged enzyme, SDS-PAGE) [Colletotrichum lindemuthianum]
pH optimum: 8 (with substrate tetra-N-acetyl-chitotetraose) [Colletotrichum lindemuthianum]
Temperature optimum: 60 °C (with substrate tetra-N-acetyl-chitotetraose) [Colletotrichum lindemuthianum]
Temperature range: 40-75 °C (half-maximal activity at 40°C and 75°C, 30% of maximal activity at 80°C) [Colletotrichum lindemuthianum]
Thermal stability: 80 °C (half-life: 1 h) [Colletotrichum lindemuthianum]; 90 °C (half-life: 30 min) [Colletotrichum lindemuthianum]
Cloning: expression of His6-tagged enzyme in Pichia pastoris strain GS115, secretion of the recombinant enzyme to the culture supernatant [Colletotrichum lindemuthianum]
Purification: recombinant His6-tagged enzyme 364fold from Pichia pastoris strain GS115 culture supernatant by the single step process of nickel affinity chromatography [Colletotrichum lindemuthianum]
Application: synthesis (the enzyme might be useful for large scale production of chitosan from chitin) [Colletotrichum lindemuthianum]
Names used: CDA [Colletotrichum lindemuthianum]

Hu, K.; Yang, H.; Liu, G.; Tan, H. Identification and characterization of a polysaccharide deacetylase gene from Bacillus thuringiensis (2006), Can. J. Microbiol., 52, 935-941.
Organisms: Bacillus thuringiensis
Substrates and products: disruption of pdaA does not affect vegetative growth and sporulation but affects spore germination. When L-alanine is added into the spore suspension, the spores of the pdaA disruption mutant shows a slow and partial reduction in absorbance at OD600 and becomes phase pale gray compared with phase dark of the wild-type strain. In contrast with the outgrowing of wild-type spores after gernination, the pdaA mutant spores are blocked at the stage of spore germination

Cai, J.; Yang, J.; Du, Y.; Fan, L.; Qiu, Y.; Li, J.; Kennedy, J.F. Purification and characterization of chitin deacetylase from Scopulariopsis brevicaulis (2006), Carbohydr. Polym., 65, 211-217.
Organisms: Scopulariopsis brevicaulis
Substrates and products: chitin + H2O -> chitosan + acetate (the enzyme has high deacetylating activity on amorphous chitin from Aspergillus niger mycelium (37% deacylation) and water-soluble chitosan (33%) but low activity on shrimp crystalline chitin (3.7%)); chitooligosaccharides + H2O -> ? (active on chitooligosaccharides with at least two N-acetyl-glucosamine residues, but the activity increased with the number of N-acetyl-glucosamine residues); GlcNAc-beta-1,4-GlcNAc + H2O -> ?; GlcNAc-beta-1,4-GlcNAc-beta-1,4-GlcNAc + H2O -> ?; GlcNAc-beta-1,4-GlcNAc-beta-1,4-GlcNAc-beta-1,4-GlcNAc + H2O -> ?; GlcNAc-beta-1,4-GlcNAc-beta-1,4-GlcNAc-beta-1,4-GlcNAc-beta-1,4-GlcNAc + H2O -> ?; GlcNAc-beta-1,4-GlcNAc-beta-1,4-GlcNAc-beta-1,4-GlcNAc-beta-1,4-GlcNAc-beta-1,4-GlcNAc + H2O -> ?
Specific activity: 2.58 µmol/min/mg (substrate: hexa-N-acetylchitohexaose)
Localisation: extracellular
Source tissue: culture condition (chitin as sole carbon resource of culture medium. The enzyme activity is 10-11 units/ml culture supernatant after the strain is shaken at 200 rpm and 29°C for 96 h)
Subunits: monomer (1 * 55000, SDS-PAGE)
Molecular weight: 55000 Da (gel filtration)
pH optimum: 7.5 (substrate: hexa-N-acetylchitohexaose)
pH range: 6-10 (pH 6: about 50% of maximal activity, pH 10: about 55% of maximal activity)
Temperature optimum: 55 °C (substrate: hexa-N-acetylchitohexaose)
Temperature range: 35-65 °C (35°C: about 45% of maximal activity, 65°C: about 40% of maximal activity)
Thermal stability: 55 °C (1 h, stable up to)

Jeraj, N.; Kunic, B.; Lenasi, H.; Breskvar, K. Purification and molecular characterization of chitin deacetylase from Rhizopus nigricans (2006), Enzyme Microb. Technol., 39, 1294-1299.
Organisms: Rhizopus stolonifer
Protein: CDA (Q32XH4)
Specific activity: 40.3 µmol/min/mg
Post-translational modification: glycoprotein (the carbohydrate content is 53% by weight, eight possible N-linked glycosylation sites)
Subunits: monomer (1 * 100000, gel filtration)
Molecular weight: 100000 Da (1 * 100000, gel filtration)

Baker, L.G.; Specht, C.A.; Donlin, M.J.; Lodge, J.K. Chitosan, the deacetylated form of chitin, is necessary for cell wall integrity in Cryptococcus neoformans (2007), Eukaryot. Cell, 6, 855-867.
Organisms: Cryptococcus neoformans
Protein: CNF01800 (Q5KFG8), CND03490 (Q5KIC2) (three chitin deacetylases: Cda1, Cda2, and Cda3; CNF01800 (Q5KFG8): three chitin deacetylases: Cda1, Cda2, and Cda3; CND03490 (Q5KIC2): three chitin deacetylases: Cda1, Cda2, and Cda3)
Natural substrates and products: chitin + H2O -> chitosan + acetate (chitosan is necessary for cell wall integrity in Cryptococcus neoformans)
Application: medicine (chitosan is necessary for cell wall integrity in Cryptococcus neoformans. Chitin deacetylases and the chitosan made by them may prove to be excellent antifungal targets)
Names used: CDA1; CDA2; CDA3

Dixit, R.; Arakane, Y.; Specht, C.A.; Richard, C.; Kramer, K.J.; Beeman, R.W.; Muthukrishnan, S. Domain organization and phylogenetic analysis of proteins from the chitin deacetylase gene family of Tribolium castaneum and three other species of insects (2008), Insect Biochem. Mol. Biol., 38, 440-451.
Organisms: Tribolium castaneum
Protein: A7U8C9, A7U8D0, A7U8D1, A8W488, A8W489, A8W490, A8W491, A8W492, A8W493, A8W494, A8W495
Subunits: x * 66000, calculated from sequence; x * 129000, calculated from sequence; x * 43000, calculated from sequence; x * 45000, calculated from sequence; x * 56000, calculated from sequence; x * 60000, calculated from sequence; x * 62000, calculated from sequence
Molecular weight: 43000 Da (x * 43000, calculated from sequence); 45000 Da (x * 45000, calculated from sequence); 56000 Da (x * 56000, calculated from sequence); 60000 Da (x * 60000, calculated from sequence); 62000 Da (x * 62000, calculated from sequence); 66000 Da (x * 66000, calculated from sequence); 129000 Da (x * 129000, calculated from sequence)
pI: 4.7 (pI 4.71 is calculated from sequence); 4.7 (pI: 4.74, calculated from sequence); 4.8 (pI: 4.79, calculated from sequence); 5.1 (pI: 5.08, calculated from sequence); 5.2 (pI: 5.24, calculated from sequence); 5.3 (pI: 5.31, calculated from sequence); 5.5 (pI: 5.54, calculated from sequence); 5.8 (pI: 5.8, calculated from sequence); 6.1 (pI: 6.07, calculated from sequence); 8.6 (pI: 8.56, calculated from sequence)
Names used: chitin deacetylase 2A; chitin deacetylase 2B; chitin deacetylase 3; chitin deacetylase 4; chitin deacetylase 5A; chitin deacetylase 5B; chitin deacetylase 6; chitin deacetylase 7; chitin deacetylase 8; chitin deacetylase 9; TcCDA1; TcCDA2A; TcCDA2B; TcCDA3; TcCDA4; TcCDA5A; TcCDA5B; TcCDA6; TcCDA7; TcCDA8; TcCDA9

Kim, Y.J.; Zhao, Y.; Oh, K.T.; Nguyen, V.N.; Park, R.D. Enzymatic deacetylation of chitin by extracellular chitin deacetylase from a newly screened Mortierella sp. DY-52 (2008), J. Microbiol. Biotechnol., 18, 759-766.
Organisms: Mortierella sp., Mortierella sp. DY-52
Substrates and products: chitin + H2O -> chitosan + acetate (the enzyme is active on WSCT-50, glycol chitin, and crab chitosan (DD 71-88%) for deacetylation with a wide range of affinities (7-100%). Among them, WSCT-50 is the most accessible substrate) [Mortierella sp., Mortierella sp. DY-52]; N-acetylglucosamine oligomer + H2O -> ? (the enzyme can deacetylate (GlcNAc)2-7. The highest enzyme activity was achieved when chitin heptamer is used as a substrate) [Mortierella sp., Mortierella sp. DY-52]
Metals and ions: Ca2+ (10 mM, 1.26fold activation) [Mortierella sp.]; Co2+ (1 mM, 1.46fold activation) [Mortierella sp.]; Ni2+ (1 mM, 1.1fold activation) [Mortierella sp.]
Inhibitors (-): Ag+ (10 mM, 63% inhibition) [Mortierella sp.]; Cu2+ (10 mM, 58% inhibition) [Mortierella sp.]; EDTA (1 mM, 45% inhibition. 10 mM, complete inhibition) [Mortierella sp.]; Fe2+ (10 mM, 65% inhibition) [Mortierella sp.]; Hg2+ (1 mM, complete inhibition) [Mortierella sp.]; Mg2+ (1 mM, 43% inhibition) [Mortierella sp.]; Mn2+ (1 mM, 84% inhibition) [Mortierella sp.]; Ni2+ (10 mM, 51% inhibition) [Mortierella sp.]; Pb2+ (1 mM, 88% inhibition) [Mortierella sp.]; Sn2+ (1 mM, 66% inhibition) [Mortierella sp.]; Zn2+ (2 mM, 78% inhibition. 10 mM, complete inhibition) [Mortierella sp.]
Localisation: extracellular [Mortierella sp.]
Source tissue: the highest enzyme activity is observed at 3 days of cultivation, where glucose is added. Powder chitin and swollen chitin also induced the extracellular CDA but in a lesser extent than glucose. Little CDA activity is detected in MeOH addition. The mixtures of glucose plus maltose and glucose plus swollen chitin (1% each) also induce CDA, but the addition of glucose plus swollen chitin delays the maximum induction of enzyme to the 5th day. Enzyme production is maximal at initial pH 4.5-5.0 and decreases dramatically below pH 4.0. About 60% of the maximum CDA production can be achieved at pH 6.0. The optimum temperature is 25-28°C, and less than 60% of the maximum activity was observed at 20°C and 30°C. The optimum agitation speed for enzyme production is 150 rpm [Mortierella sp.]
pH optimum: 5.5 [Mortierella sp.]
pH range: 4.5-8.5 (pH 4.5: about 20% of maximal activity, pH 8.5: about 40% of maximal activity) [Mortierella sp.]
Temperature optimum: 60 °C [Mortierella sp.]
Temperature range: 20-70 °C (20°C: about 30% of maximal activity, 70°C: about 50% of maximal activity) [Mortierella sp.]
pH stability: 4.5-8 (4°C, stable overnight) [Mortierella sp.]
Thermal stability: 4-40 °C (1 h, stable) [Mortierella sp.]; 50 °C (1 h, about 30% loss of activity) [Mortierella sp.]; 60 °C (1 h, about 35% loss of activity) [Mortierella sp.]; 70 °C (1 h, about 85% loss of activity) [Mortierella sp.]

Gauthier, C.; Clerisse, F.; Dommes, J.; Jaspar-Versali, M.F. Characterization and cloning of chitin deacetylases from Rhizopus circinans (2008), Protein Expr. Purif., 59, 127-137.
Organisms: Rhizopus circinans
Natural substrates and products: chitin + H2O -> chitosan + acetate (catalyzes hydrolysis of the acetamido groups of N-acetylglucosamine of chitin in fungal cell walls)
Substrates and products: chitin + H2O -> ? (enzyme exhibits high activity on fungal chitosan (78%), shrimp chitosan (83%), partially deacetylated chitin (77%), and chitohexaose (120%)); glycol chitin + H2O -> chitosan + acetate
Metals and ions: Mg2+ (1 mM, slightly enhances activity); Mn2+ (1 mM, slightly enhances activity)
Inhibitors (-): Cu2+ (10 mM, 41% inhibition)
Specific activity: 965.1 µmol/min/mg
Post-translational modification: glycoprotein (N-deglycosylation results in total loss of the enzyme activity)
Subunits: x * 75000, SDS-PAGE
Molecular weight: 75000 Da (x * 75000, SDS-PAGE)
pH optimum: 6
Temperature optimum: 37 °C
Stability: good stability in the presence of acetate. Addition of 10 mM or 50 mM acetate to the assay mixture results, respectively, in a 4% or 49% loss of enzyme activity
Cloning: three chitin deacetylase cDNAs (RC, D2, and I3/2) are isolated from the cDNA library and sequenced. These cDNAs exhibit features characteristic of chitin deacetylase sequences: the presence of a polysaccharide deacetylase domain, a metal-binding triad, the conserved catalytic residues, and high homology with various chitin deacetylase genes. The cDNAs are cloned in a Pichia pastoris expression system and produced as polyhistidine-tagged proteins. Only recombinant enzyme chitin deacetylase RC is active under the tested conditions
Names used: chitin deacetylase RC

Yamada, M.; Kurano, M.; Inatomi, S.; Taguchi, G.; Okazaki, M.; Shimosaka, M. Isolation and characterization of a gene coding for chitin deacetylase specifically expressed during fruiting body development in the basidiomycete Flammulina velutipes and its expression in the yeast Pichia pastoris (2008), FEMS Microbiol. Lett., 289, 130-137.
Organisms: Flammulina velutipes
Protein: Fv-pda (Q1XGD4)
Substrates and products: the recombinant FV-PDA catalyses deacetylation of N-acetyl-chitooligomers, from dimer to pentamer, glycol chitin and colloidal chitin
Metals and ions: Ca2+ (increases reaction velocity to 138%); Co2+ (increases reaction velocity to 163%); Cu2+ (inhibits reaction velocity significantly); Ni2+ (inhibits reaction velocity significantly); Zn2+ (increases reaction velocity to 129%)
Source tissue: fruit body; pileus; root; stipe
Molecular weight: 28000 Da (theoretical, ORF); 31000 Da (recombinant protein, determined by SDS-PAGE); 31520 Da (theoretical, recombinant protein)
pH optimum: 7 (activity assay)
pH range: 4-12 (relative activity 50-90%); 6-7 (relative activity 100%)
Temperature optimum: 30 °C (activity assay); 60 °C (recombinant protein)
Temperature range: 30-80 °C (relative activity 40-20%, 60°C 100%)
Cloning: into the yeast expression vector pPICZalphaA
Names used: chitin deacetylase; FV-PDA

Arakane, Y.; Begum, K.; Dixit, R.; Park, Y.; Specht, C.A.; Merzendorfer, H.; Kramer, K.J.; Muthukrishnan, S.; Beeman, R.W. Analysis of functions of the chitin deacetylase gene family in Tribolium castaneum (2009), Insect Biochem. Mol. Biol., 39, 355-365.
Organisms: Tribolium castaneum
Protein: A7U8C9, A7U8D1, A8W488, A8W489, A8W490, A8W491, A8W492, A8W493, A8W494, A8W495
Natural substrates and products: chitin + H2O -> chitosan + acetate
Source tissue: adult (stage-specific expression of TcCDA); anterior midgut (tissue specificity of expression of TcCDA gene); carcass (tissue specificity of expression of TcCDA gene); embryo (stage-specific expression of TcCDA); foregut (tissue specificity of expression of TcCDA gene); hindgut (tissue specificity of expression of TcCDA gene); larva (young and mature, stage-specific expression of TcCDA); larva (young and meture, stage-specific expression of TcCDA); middle midgut (tissue specificity of expression of TcCDA gene); midgut (tissue specificity of expression of TcCDA gene); pharate pupa (stage-specific expression of TcCDA); posterior midgut (tissue specificity of expression of TcCDA gene); pupa (stage-specific expression of TcCDA)
Names used: CDA-like protein; chitin deacetylase; chitin deacetylase-like protein; TcCDA1; TcCDA2A; TcCDA2B; TcCDA3; TcCDA4; TcCDA5A; TcCDA5B; TcCDA6; TcCDA7; TcCDA8; TcCDA9

Wang, Y.; Song, J.Z.; Yang, Q.; Liu, Z.H.; Huang, X.M.; Chen, Y. Cloning of a heat-stable chitin deacetylase gene from Aspergillus nidulans and its functional expression in Escherichia coli (2010), Appl. Biochem. Biotechnol., 162, 843-854.
Organisms: Aspergillus nidulans
Substrates and products: glycol chitin + H2O -> chitosan + acetate
Inhibitors (-): EDTA
kcat: 6.25 s-1 for glycol chitin (purified enzyme, at pH 8.0 and 50°C)
Specific activity: the specific activity using glycol chitin as substrate is 4.17 units/mg
pH optimum: 8 (purified enzyme)
Temperature optimum: 50 °C (purified enzyme)
Cloning: the chitin deacetylase gene is subcloned into a pET28a expression vector and expressed in Escherichia coli BL21 cells
Purification: His-Bind column chromatography

Zhao, Y.; Park, R.D.; Muzzarelli, R.A. Chitin deacetylases: properties and applications (2010), Mar. Drugs, 8, 24-46.
Organisms: Absidia caerulea, Amylomyces rouxii, Anopheles gambiae, Apis mellifera, Aspergillus nidulans, Cryptococcus neoformans, Drosophila melanogaster, Flammulina velutipes, Helicoverpa armigera, Mamestra configurata, Metarhizium anisopliae, Rhizopus circinans, Rhizopus stolonifer, Saccharomyces cerevisiae, Schizosaccharomyces pombe, Scopulariopsis brevicaulis, Tribolium castaneum, Trichoplusia ni, Vibrio cholerae serotype O1, Colletotrichum lindemuthianum, Mortierella sp.
Protein: strain ATCC 56676; strain DSM 63144; strain UPS 9 [Colletotrichum lindemuthianum]; strain DY-52 [Mortierella sp.]
Natural substrates and products: chitin + H2O -> chitosan + acetate [Flammulina velutipes]; chitin + H2O -> chitosan + acetate (plain chitin is a poor substrate, but glycolated, reprecipitated or depolymerized chitins are good ones) [Drosophila melanogaster, Saccharomyces cerevisiae, Aspergillus nidulans, Schizosaccharomyces pombe, Apis mellifera, Cryptococcus neoformans, Trichoplusia ni, Vibrio cholerae serotype O1, Colletotrichum lindemuthianum, Amylomyces rouxii, Helicoverpa armigera, Tribolium castaneum, Rhizopus stolonifer, Scopulariopsis brevicaulis, Absidia caerulea, Anopheles gambiae, Metarhizium anisopliae, Mortierella sp., Rhizopus circinans, Mamestra configurata]; glycol chitin + H2O <=> chitosan + acetate (the chitin deacetylase activity from Flammulina velutipes is determined as around 13fold higher on substrate of chitosan than glycol chitin) [Flammulina velutipes]
Substrates and products: chitin oligomer + H2O -> ? [Drosophila melanogaster, Saccharomyces cerevisiae, Aspergillus nidulans, Schizosaccharomyces pombe, Apis mellifera, Flammulina velutipes, Cryptococcus neoformans, Trichoplusia ni, Vibrio cholerae serotype O1, Colletotrichum lindemuthianum, Amylomyces rouxii, Helicoverpa armigera, Tribolium castaneum, Rhizopus stolonifer, Scopulariopsis brevicaulis, Absidia caerulea, Anopheles gambiae, Metarhizium anisopliae, Mortierella sp., Rhizopus circinans, Mamestra configurata]; chitin-50 + H2O -> ? [Drosophila melanogaster, Saccharomyces cerevisiae, Aspergillus nidulans, Schizosaccharomyces pombe, Apis mellifera, Flammulina velutipes, Cryptococcus neoformans, Trichoplusia ni, Vibrio cholerae serotype O1, Colletotrichum lindemuthianum, Amylomyces rouxii, Helicoverpa armigera, Tribolium castaneum, Rhizopus stolonifer, Scopulariopsis brevicaulis, Absidia caerulea, Anopheles gambiae, Metarhizium anisopliae, Mortierella sp., Rhizopus circinans, Mamestra configurata]; GlcNAc-beta-(1-4)-GlcNAc + H2O -> GlcN-beta-(1-4)-GlcN + 2 acetate [Flammulina velutipes]; GlcNAc-beta-(1-4)-GlcNAc-beta-(1-4)-GlcNAc + H2O -> GlcN-beta-(1-4)-GlcN-beta-(1-4)-GlcN + 3 acetate [Drosophila melanogaster, Saccharomyces cerevisiae, Aspergillus nidulans, Schizosaccharomyces pombe, Apis mellifera, Flammulina velutipes, Cryptococcus neoformans, Trichoplusia ni, Vibrio cholerae serotype O1, Colletotrichum lindemuthianum, Amylomyces rouxii, Helicoverpa armigera, Tribolium castaneum, Rhizopus stolonifer, Scopulariopsis brevicaulis, Absidia caerulea, Anopheles gambiae, Metarhizium anisopliae, Mortierella sp., Rhizopus circinans, Mamestra configurata]; GlcNAc-beta-(1-4)-GlcNAc-beta-(1-4)-GlcNAc-beta-(1-4)-GlcNAc + H2O -> GlcN-beta-(1-4)-GlcN-beta-(1-4)-GlcN-beta-(1-4)-GlcN + 4 acetate [Drosophila melanogaster, Saccharomyces cerevisiae, Aspergillus nidulans, Schizosaccharomyces pombe, Apis mellifera, Flammulina velutipes, Cryptococcus neoformans, Trichoplusia ni, Vibrio cholerae serotype O1, Colletotrichum lindemuthianum, Amylomyces rouxii, Helicoverpa armigera, Tribolium castaneum, Rhizopus stolonifer, Scopulariopsis brevicaulis, Absidia caerulea, Anopheles gambiae, Metarhizium anisopliae, Mortierella sp., Rhizopus circinans, Mamestra configurata]; GlcNAc-beta-(1-4)-GlcNAc-beta-(1-4)-GlcNAc-beta-(1-4)-GlcNAc-beta-(1-4)-GlcNAc + H2O -> GlcN-beta-(1-4)-GlcN-beta-(1-4)-GlcN-beta-(1-4)-GlcN-beta-(1-4)-GlcN + 5 acetate [Drosophila melanogaster, Saccharomyces cerevisiae, Aspergillus nidulans, Schizosaccharomyces pombe, Apis mellifera, Flammulina velutipes, Cryptococcus neoformans, Trichoplusia ni, Vibrio cholerae serotype O1, Colletotrichum lindemuthianum, Amylomyces rouxii, Helicoverpa armigera, Tribolium castaneum, Rhizopus stolonifer, Scopulariopsis brevicaulis, Absidia caerulea, Anopheles gambiae, Metarhizium anisopliae, Mortierella sp., Rhizopus circinans, Mamestra configurata]; GlcNAc-beta-(1-4)-GlcNAc-beta-(1-4)-GlcNAc-beta-(1-4)-GlcNAc-beta-(1-4)-GlcNAc-beta-(1-4)-GlcNAc + H2O -> GlcN-beta-(1-4)-GlcN-beta-(1-4)-GlcN-beta-(1-4)-GlcN-beta-(1-4)-GlcN-beta-(1-4)-GlcN + 6 acetate [Drosophila melanogaster, Saccharomyces cerevisiae, Aspergillus nidulans, Schizosaccharomyces pombe, Apis mellifera, Cryptococcus neoformans, Trichoplusia ni, Vibrio cholerae serotype O1, Colletotrichum lindemuthianum, Amylomyces rouxii, Helicoverpa armigera, Tribolium castaneum, Rhizopus stolonifer, Scopulariopsis brevicaulis, Absidia caerulea, Anopheles gambiae, Metarhizium anisopliae, Mortierella sp., Rhizopus circinans, Mamestra configurata]; GlcNAc-beta-(1-4)-GlcNAc-beta-(1-4)-GlcNAc-beta-(1-4)-GlcNAc-beta-(1-4)-GlcNAc-beta-(1-4)-GlcNAc-beta-(1-4)-GlcNAc + H2O -> GlcN-beta-(1-4)-GlcN-beta-(1-4)-GlcN-beta-(1-4)-GlcN-beta-(1-4)-GlcN-beta-(1-4)-GlcN-beta-(1-4)-GlcN + 7 acetate [Drosophila melanogaster, Saccharomyces cerevisiae, Aspergillus nidulans, Schizosaccharomyces pombe, Apis mellifera, Cryptococcus neoformans, Trichoplusia ni, Colletotrichum lindemuthianum, Amylomyces rouxii, Helicoverpa armigera, Tribolium castaneum, Rhizopus stolonifer, Scopulariopsis brevicaulis, Absidia caerulea, Anopheles gambiae, Metarhizium anisopliae, Mortierella sp., Rhizopus circinans, Mamestra configurata]
Substrates and products: chitin deacetylase is not effective on natural insoluble crystalline chitin [Drosophila melanogaster, Saccharomyces cerevisiae, Schizosaccharomyces pombe, Apis mellifera, Flammulina velutipes, Cryptococcus neoformans, Trichoplusia ni, Vibrio cholerae serotype O1, Colletotrichum lindemuthianum, Amylomyces rouxii, Helicoverpa armigera, Tribolium castaneum, Rhizopus stolonifer, Scopulariopsis brevicaulis, Absidia caerulea, Anopheles gambiae, Metarhizium anisopliae, Mortierella sp., Rhizopus circinans, Mamestra configurata]; chitin deacetylase is not effective on natural insoluble crystalline chitin, the Aspergillus nidulans chitin deacetylase is inactive on colloidal chitin and carboxymethyl chitin at lower rates, and it is inactive on GlcNAc, acrylamide, bisacrylamide, albumin, and casein [Aspergillus nidulans]